A KEGG ortholog group

## Reactions catalysed
- (1'S,5'S)-Averufin + NADPH + H+ + Oxygen <=> 1'-Hydroxyversicolorone + NADP+ + H2O (R10476)

## Pathways
- Aflatoxin biosynthesis (map00254)
- Metabolic pathways (map01100)
- Biosynthesis of secondary metabolites (map01110)

## Modules
- Aflatoxin biosynthesis, malonyl-CoA => aflatoxin B1 (M00937)

## Functional classification
- KEGG Orthology (KO) > Brite Hierarchies > Protein families: metabolism > Cytochrome P450
- Cytochrome P450 > Cytochrome P450, fungi type > CYP62 family

This ortholog is averufin monooxygenase.
KEGG ortholog K24440
Symbol: STCB, CYP62A1
EC: 1.14.-.-

## Cross-references
- COG: COG2124

## References
- Keller NP et al. Requirement of monooxygenase-mediated steps for sterigmatocystin biosynthesis by Aspergillus nidulans. Appl Environ Microbiol 66:359-62 (2000) doi:10.1128/aem.66.1.359-362.2000
- Kelly DE et al. The CYPome (Cytochrome P450 complement) of Aspergillus nidulans. Fungal Genet Biol 46 Suppl 1:S53-61 (2009) doi:10.1016/j.fgb.2008.08.010
